Acetylsalicylic acid and lansoprazole
KEGG drug D10527
Also called: Acetylsalicylic acid and lansoprazole; Takelda (TN)

Properties:
- Component: Aspirin, Lansoprazole

Efficacy:
- Antithrombotic

Metabolism:
- Enzyme: CYP2C19, CYP3A4

Class:
- Metabolizing enzyme substrate
- DG01639  CYP2C19 substrate
- DG01633  CYP3A/CYP3A4 substrate
- DG02913  CYP3A4 substrate

Classification:
- Anatomical Therapeutic Chemical (ATC) classification > B BLOOD AND BLOOD FORMING ORGANS > B01 ANTITHROMBOTIC AGENTS > B01A ANTITHROMBOTIC AGENTS > B01AC Platelet aggregation inhibitors excl. heparin > B01AC56 Acetylsalicylic acid, combinations with proton pump inhibitors
- Therapeutic category of drugs in Japan > 3  Agents affecting metabolism > 33  Blood and body fluid agents > 339  Miscellaneous > 3399  Others
- Drug groups > Metabolizing enzyme substrate > DG01639  CYP2C19 substrate
- Drug groups > Metabolizing enzyme substrate > DG01633  CYP3A/CYP3A4 substrate > DG02913  CYP3A4 substrate
- Drug metabolizing enzymes and transporters [br08309.html] > Drug metabolizing enzymes

Comment:
- Lansoprazole is primarily metabolized by CYP2C19 and CYP3A4.
- Therapeutic category: 3399
- ATC code: B01AC56
- Product: D10527<JP>

Cross-references:
- PubChem: 254741489
